Enzyme: CSNK1A1 (casein kinase 1 alpha 1)
Species: Homo sapiens
Database: iPTMnet

Substrates (phosphorylation sites) (27):
- PSEN2 (presenilin 2): S19 (HPRD); S7 (HPRD); S9 (HPRD); PMID 20068231, 8972483
- EIF2B5 (eukaryotic translation initiation factor 2B subunit epsilon): S466 (HPRD); S469 (HPRD); S51 (HPRD); S466 (SIGNOR); S469 (SIGNOR); PMID 11500362
- DEPTOR (DEP domain containing MTOR interacting protein): S286 (SIGNOR); S287 (SIGNOR); S291 (SIGNOR); PMID 22017877
- SLC18A2 (solute carrier family 18 member A2): S511 (HPRD); PMID 18088087, 9045708
- NLRP3 (NLR family pyrin domain containing 3): S1035 (UniProt); S735 (UniProt); S806 (UniProt); PMID 34615873
- TUT1 (terminal uridylyl transferase 1, U6 snRNA-specific): S6 (SIGNOR); PMID 26138484
- FADD (Fas associated via death domain): S194 (HPRD); S194 (neXtProt); S194 (SIGNOR); PMID 10640736, 11034606, 19413330, 19664995, 20068231, 20230923, 16061179
- CTNNB1 (catenin beta 1): S45 (HPRD); S45 (neXtProt); S45 (RLIMS-P); S45 (SIGNOR); PMID 11955436, 12000790, 19244247, 20699366, 19293931, 20419129
- LRP6 (LDL receptor related protein 6): T1493 (SIGNOR); PMID 16341017
- TP53 (tumor protein p53): S6 (HPRD); S9 (HPRD); S20 (neXtProt); S20 (SIGNOR); PMID 9765199, 11875057, 20041275
- YWHAQ (tyrosine 3-monooxygenase/tryptophan 5-monooxygenase activation protein theta): S232 (HPRD); S232 (neXtProt); PMID 18669648, 18691976, 19415658, 19664995, 20068231, 9360956
- CREB1 (cAMP responsive element binding protein 1): S100 (SIGNOR); S94 (SIGNOR); S97 (SIGNOR); PMID 9931297
- BID (BH3 interacting domain death agonist): S64 (HPRD); T59 (HPRD); S64 (SIGNOR); T59 (SIGNOR); PMID 11583622
- HNRNPC (heterogeneous nuclear ribonucleoprotein C): S253 (HPRD); S240 (HPRD); S253 (neXtProt); S260 (neXtProt); S299 (neXtProt); S253 (SIGNOR); S260 (SIGNOR); S299 (SIGNOR); PMID 15687492, 17287340, 18452278, 18669648, 18691976, 19651622, 19664995, 20058876, 20068231, 20166139
- FOXO3 (forkhead box O3): S318 (SIGNOR); S321 (SIGNOR); PMID 20110348
- NFATC3 (nuclear factor of activated T cells 3): S207 (HPRD); S211 (HPRD); S215 (HPRD); T204 (HPRD); T210 (HPRD); S207 (SIGNOR); S211 (SIGNOR); S215 (SIGNOR); T204 (SIGNOR); T210 (SIGNOR); PMID 9630228
- SNCA (synuclein alpha): S129 (SIGNOR); S87 (SIGNOR); PMID 10617630
- IFNAR1 (interferon alpha and beta receptor subunit 1): S535 (neXtProt); PMID 19805514
- FOXG1 (forkhead box G1): S19 (SIGNOR); PMID 17435750
- YWHAZ (tyrosine 3-monooxygenase/tryptophan 5-monooxygenase activation protein zeta): T232 (HPRD); T232 (neXtProt); T232 (SIGNOR); PMID 18077418, 18452278, 18691976, 19415658, 19651622, 20068231, 9360956
- CTPS2 (CTP synthase 2): S568 (SIGNOR); PMID 20739275
- CREM (cAMP responsive element modulator): S36 (HPRD); S110 (HPRD); S66 (HPRD); S50 (HPRD); PMID 8404858
- LGALS3 (galectin 3): S12 (HPRD); S6 (HPRD); S6 (SIGNOR); PMID 8253806, 10961987, 15121858
- CDC25A (cell division cycle 25A): S79 (neXtProt); S79 (SIGNOR); S82 (SIGNOR); PMID 20348946
- JADE1 (jade family PHD finger 1): S18 (SIGNOR); S20 (SIGNOR); PMID 25100726
- RHOB (ras homolog family member B): S185 (neXtProt); S185 (SIGNOR); PMID 18590726
- MDM4 (MDM4 regulator of p53): S289 (neXtProt); S289 (SIGNOR); PMID 16024788, 23028042
